Reaction: 7-phospho-2-dehydro-3-deoxy-D-arabino-heptonate (MNXM1219) + phosphate (MNXM9) = D-erythrose 4-phosphate (MNXM258) + phosphoenolpyruvate (MNXM73) + H2O (WATER)
Mass and charge balanced.
Compounds:
- 7-phospho-2-dehydro-3-deoxy-D-arabino-heptonate (MNXM1219; chebi:58394), C7H10O10P, charge -3, SMILES O=C([O-])C(=O)C[C@@H](O)[C@H](O)[C@H](O)COP(=O)([O-])[O-]
- phosphate (MNXM9; chebi:43474), HO4P, charge -2, SMILES [H]OP(=O)([O-])[O-]
- D-erythrose 4-phosphate (MNXM258; chebi:16897), C4H7O7P, charge -2, SMILES O=C[C@H](O)[C@H](O)COP(=O)([O-])[O-]
- phosphoenolpyruvate (MNXM73; chebi:58702), C3H2O6P, charge -3, SMILES C=C(OP(=O)([O-])[O-])C(=O)[O-]
- H2O (WATER; mnx:WATER), H2O, charge 0, SMILES [H]O[H]

The same reaction in each source database:
- BiGG: 2-Dehydro-3-deoxy-D-arabino-heptonate 7-phosphate + Phosphate = D-Erythrose 4-phosphate + H2O H2O + Phosphoenolpyruvate
- BiGG: 2-Dehydro-3-deoxy-D-arabino-heptonate 7-phosphate + H+ + Phosphate = D-Erythrose 4-phosphate + H2O H2O + Phosphoenolpyruvate
- KEGG: Phosphoenolpyruvate + D-Erythrose 4-phosphate + H2O <=> 2-Dehydro-3-deoxy-D-arabino-heptonate 7-phosphate + Orthophosphate
- MetaCyc: phosphoenolpyruvate + D-erythrose 4-phosphate + H2O <=> 3-deoxy-D-arabino-heptulosonate 7-phosphate + phosphate
- Rhea: D-erythrose 4-phosphate + phosphoenolpyruvate + H2O = 7-phospho-2-dehydro-3-deoxy-D-arabino-heptonate + phosphate
- SABIO-RK: Phosphoenolpyruvate + H2O + D-Erythrose 4-phosphate = Phosphate + 2-Dehydro-3-deoxy-D-arabino-heptonate 7-phosphate
- ModelSEED: H2O + Phosphoenolpyruvate + D-Erythrose4-phosphate = Phosphate + DAHP
- VMH: Water + Phosphoenolpyruvate + D-Erythrose 4-phosphate => hydrogenphosphate + 2-Dehydro-3-deoxy-D-arabino-heptonate 7-phosphate

Names: 3-deoxy-D-arabino-heptulosonate 7-phosphate synthetase; 2 deoxy D arabino heptulosonate 7 phosphate synthetase mitochondrial; 3-deoxy-7-phosphoheptulonate synthase; phosphoenolpyruvate:D-erythrose-4-phosphate C-(1-carboxyvinyl)transferase (phosphate hydrolysing, 2-carboxy-2-oxoethyl-forming); Phosphoenolpyruvate:D-erythrose-4-phosphate C-(1-carboxyvinyl)transferase (phosphate hydrolysing, 2-carboxy-2-oxoethyl-forming); 2-carboxy-2-oxoethyl-forming); 2-dehydro-3-deoxy-phosphoheptonate aldolase; 2-dehydro-3-deoxyphosphoheptonate aldolase; 2-deoxy-D-arabino-heptulosonate 7-phosphate synthetase; 2-keto-3-deoxy-D-arabino-heptonic acid 7-phosphate synthetase; 3-deoxy-D-arabino-2-heptulosonic acid 7-phosphate synthetase; 3-deoxy-D-arabino-heptolosonate-7-phosphate synthetase; 3-deoxy-D-arabino-heptulosonate7-phosphatesynthetase; 7-phospho-2-dehydro-3-deoxy-D-arabino-heptonate D-erythrose-4-phosphate lyase (pyruvate-phosphorylating); 7-phospho-2-keto-3-deoxy-D-arabino-heptonate D-erythrose-4-phosphate lyase (pyruvate-phosphorylating); C-(1-carboxyvinyl)transferase (phosphate hydrolysing,; D-erythrose-4-phosphate-lyase; D-erythrose-4-phosphate-lyase (pyruvate-phosphorylating); DAH7-P synthase; DAHP synthase; DS-Co; DS-Mn; KDPH synthase; KDPH synthetase; Phosphoenolpyruvate:D-erythrose-4-phosphate; R01826; Trp-sensitive phospho-2-dehydro-deoxyheptonate aldolase; deoxy-D-arabino-heptulosonate-7-phosphate synthetase; phospho-2-dehydro-3-deoxyheptonate aldolase; phospho-2-keto-3-deoxyheptanoate aldolase; phospho-2-keto-3-deoxyheptonate aldolase; phospho-2-keto-3-deoxyheptonic aldolase; phospho-2-oxo-3-deoxyheptonate aldolase; phosphoenolpyruvate:D-erythrose-4-phosphate C-(1-carboxyvinyl)transferase (phosphate-hydrolysing, 2-carboxy-2-oxoethyl-forming); 2-deoxy-D-arabino-heptulosonate 7-phosphate synthetase, mitochondrial; DDPAm; DAHPSYN-RXN; reac_270; rxn239_p; DAHPSYN-RXN.n
EC numbers: 2.5.1.54 (3-deoxy-7-phosphoheptulonate synthase); 2.5.1.55 (3-deoxy-8-phosphooctulonate synthase); 4.1.2.15 (Transferred entry: 2.5.1.54)
Source identifiers: BiGG DDPA, BiGG DDPA_1, BiGG DDPAm, BiGG DPHS, KEGG R01826, MetaCyc DAHPSYN-RXN, Rhea 14717, SABIO-RK 1910, ModelSEED rxn01332, ModelSEED rxn30366, ModelSEED rxn30649, ModelSEED rxn32105, ModelSEED rxn38069, VMH DDPA
MetaNetX MNXR97218
